Glycolysis in Pyrobaculum calidifontis (strain DSM 21063 / JCM 11548 / VA1)

Class: Carbohydrate degradation

Sub-pathway: D-glyceraldehyde 3-phosphate from glycerone phosphate
Step 1 of 1: Triosephosphate isomerase, gene tpiA (Pcal_0817), UniProt A3MUC6, EC 5.3.1.1
  D-glyceraldehyde 3-phosphate = dihydroxyacetone phosphate [RHEA:18585]
  Location: Cytoplasm
  Evidence for the pathway: by sequence model

Sub-pathway: pyruvate from D-glyceraldehyde 3-phosphate
Step 1 of 5: Glyceraldehyde-3-phosphate dehydrogenase, gene gap (Pcal_0632), UniProt A3MTU1, EC 1.2.1.59
  D-glyceraldehyde 3-phosphate + phosphate + NADP(+) = (2R)-3-phospho-glyceroyl phosphate + NADPH + H(+) [RHEA:10296]
  D-glyceraldehyde 3-phosphate + phosphate + NAD(+) = (2R)-3-phospho-glyceroyl phosphate + NADH + H(+) [RHEA:10300]
  Location: Cytoplasm
  Evidence for the pathway: by sequence model
Step 3 of 5: 2,3-bisphosphoglycerate-independent phosphoglycerate mutase, gene apgM (Pcal_1668), UniProt A3MWR8, EC 5.4.2.12
  (2R)-2-phosphoglycerate = (2R)-3-phosphoglycerate [RHEA:15901]
  Function: Catalyzes the interconversion of 2-phosphoglycerate and 3-phosphoglycerate.
  Evidence for the pathway: by sequence model
